# rno-miR-30e-5p

Organism: Rattus norvegicus
Source: miRTarBase
Content: experimentally tested microRNA to target interactions; genes are those of the organism named

Repressed targets with strong evidence (5):
- Adrb1 (adrenoceptor beta 1): Luciferase reporter assay; PMID 25950484
- Adrb2 (adrenoceptor beta 2): Luciferase reporter assay; PMID 25950484
- Bnip3l (BCL2 interacting protein 3 like): Luciferase reporter assay; PMID 25950484
- Gnai2 (G protein subunit alpha i2): Luciferase reporter assay; PMID 25950484
- Olr1 (oxidized low density lipoprotein receptor 1): Luciferase reporter assay, Western blotting, Immunoprecipitaion (IP), Immunohistochemistry (IHC), Immunofluorescence, qRT-PCR; PMID 34149995
